Possible Homo sapiens genes, matched automatically to the figure's text: MTOR, ULK1, BNIP3, LAMP2

Caption: Impact of HIF-1α on autophagy in mammalian cells. Macro-autophagy is controlled by the energy sensor AMPK, induced by HIF-1α. AMPK promotes ULK1 activity while blocking mTOR, inhibitor of ULK1. ULK1 triggers the start of the macroautophagic pathway, facilitating the recruitment of several ATG proteins, Beclin-1 and LC3-II, necessary for the formation of the double membrane, termed phagophore, where the cytoplasmic components targeted for degradation are attached through anchor proteins such as p62. HIF-1α promotes this process by increasing LC3-I lipidation to form LC3-II and inducing the expression of BNIP3 and NIX, which separate Beclin-1 from its inhibitor Bcl-2. Macro-autophagy progresses as the autophagic cargo is enclosed in a double membrane organelle called autophagosome, which fuses with the lysosome, forming the autophagolysosome. The lysosomal enzymes are responsible for degrading the substrates. HIF-1α has not been linked to Chaperone-mediated autophagy, which starts with the unfolding of a damaged proteins by chaperones. The unfolded substrate is detected by the lysosomal LAMP2 receptor, which translocates this substrate to the lysosome for its degradation.
Paper: Hypoxia Signaling in Parkinson’s Disease: There Is Use in Asking “What HIF?”. Laura Lestón Pinilla, et al. Biology (Basel). 2021 Aug;10(8):723. PMC8389254, F3
Pathway figure: Hypoxia Signaling in Parkinson’s Disease: There Is Use in Asking “What HIF?”
